1600014C10Rik: innate immunity interactions
Curated in InnateDB. Organism: Mus musculus.

- 1600014C10Rik interacts with Tal1 (physical association; 1600014C10Rik dna). chromatin immunoprecipitation assay, hematopoietic progenitor cell, hematopoietic cell line, PMID 19346495